Pathway figure: Multitask Learning of Signaling and Regulatory Networks with Application to Studying Human Response to Flu
Paper: Multitask Learning of Signaling and Regulatory Networks with Application to Studying Human Response to Flu. Siddhartha Jain, et al. PLoS Comput Biol. 2014 Dec;10(12):e1003943. PMC4270428, Figure 1
Possible Homo sapiens genes, matched automatically to the figure's text: COMMD1, CRKL, BHLHE40, MYC, TRIM28, TRIM25, TRIM2, VIM, CRYAB, ACTB, PCNA, KHDRBS1, CRK, POLR2A, ATM, UBE2I, NPM1, DDB1, SIAH1, MVP, NUCLEOLIN, HSPA1A, HSP90AA1, TUBB, MDM2, STUB1, CREBBP, RELA, ESR1, 110740339, CEBPA, ETS1, FOSL2, SOX9, SP1, SP3, SP4, POU2F1

Caption: Nodes are colored according to the role the protein is determined to play in the pathway (red - source, blue - signaling, green -TF). Each node is also denoted with the set of strains it was predicted for (color shades). For example, JUN is a TF predicted for all three strains whereas TCF12 is identified as a source for H1N1 and H3N2 but not for H5N1. See Supplementary Methods in for details about how nodes and edges are selected from the global network for this figure.
